Reaction: 17beta-estradiol-3,4-semiquinone [side 1] = 17beta-estradiol-3,4-semiquinone [side 2]
Mass and charge balanced. Transport between compartments.
Compounds:
- 17beta-estradiol-3,4-semiquinone (MNXM165551; biggM:CE5253)

The same reaction in each source database:
- BiGG: 17beta-estradiol-3,4-semiquinone [lysosome] = 17beta-estradiol-3,4-semiquinone [cytosol]

Names: HMR 2090

Source identifiers: BiGG HMR_2090
MetaNetX MNXR158473
